Organism: Homo sapiens
Source: CORUM
Cell line: in vitro
Purification: glutathione s tranferase tag
Reference: PMID 11514567

Subunits (3):
- VDR (vitamin D receptor): Vitamin D3 receptor
- SNW1 (SNW domain containing 1): SNW domain-containing protein 1
- NCOA1 (nuclear receptor coactivator 1): Nuclear receptor coactivator 1

Complex: NCOA1-SNW1-VDR complex
Formation of the NCOA1-SNW1-VDR complex is dramatically increased by addition of ligand vitamin D3.
Functions: nucleus; positive regulation of DNA-templated transcription; cellular response to vitamin D
Drugs: Using VDRE4-TK-GH reporter gene experiments in COS-7 cells, it was shown that vitamin D3 increases the activity of the NCOA1-SNW1-VDR complex (PMID: 11514567).
